Reaction: S-adenosyl-L-homocysteine (MNXM1102167) + H(+) (MNXM1) + 3,4-Dihydroanhydrorhodovibrin (MNXM6771) = rhodopin (MNXM1338) + S-adenosyl-L-methionine (MNXM1363767)
Mass and charge balanced.

The same reaction in each source database:
- KEGG: 1-Hydroxy-1,2-dihydrolycopene + S-Adenosyl-L-methionine <=> 3,4-Dihydroanhydrorhodovibrin + S-Adenosyl-L-homocysteine
- ModelSEED: S-Adenosyl-L-methionine + Rhodopin = S-Adenosyl-homocysteine + H+ + 3,4-Dihydroanhydrorhodovibrin

Names: S-adenosyl-L-methionine:demethylspheroidene O-methyltransferase; R07527; demethylspheroidene O-methyltransferase
EC numbers: 2.1.1.210 (demethylspheroidene O-methyltransferase)
Source identifiers: KEGG R07527, ModelSEED rxn07358
MetaNetX MNXR111148
